Pathway figure: Prospecting for Natural Product Structural Complexity using Genome Mining and Microcrystal Electron Diffraction
Paper: Prospecting for Natural Product Structural Complexity using Genome Mining and Microcrystal Electron Diffraction. Lee Joon Kim, et al. Nat Chem Biol. ;17(8):872-877. PMC8447837, F4

Caption: Proposed biosynthetic pathway of 2. Based on the reported proposed biosynthetic pathway of other 2-pyridone alkaloids such as leporins and ilicicolin H (3) (see ), we proposed the biosynthetic pathway of 2. FinD (PKS-NRPS) and the partnering FinC (ER) form the tetramic acid intermediate. A P450 FinE catalyzes the oxidative ring-expansion reaction of the tetramic acid to the 2-pyridone compound. Then, a Diels-Alderase likely catalyze the Diels-Alder reaction to form the energetically disfavored cis-decalin ring, since the previous study showed that nonenzymatic Diels-Alder reaction of the analog of 2-pyridone compound in water only led to formation of the trans-decalin compound. Further redox modification by FinA, FinE, and FinH forms 2.
